Pathway: hydrogen sulfide biosynthesis
Organism: Musicola paradisiaca (strain Ech703) (Dickeya paradisiaca) (Dickeya dadantii)

Class: Sulfur metabolism

Sub-pathway: hydrogen sulfide from sulfite (NADPH route)
Step 1 of 1: Sulfite reductase [NADPH] hemoprotein beta-component, gene cysI (Dd703_0859), UniProt C6CAW9, EC 1.8.1.2
  hydrogen sulfide + 3 NADP(+) + 3 H2O = sulfite + 3 NADPH + 4 H(+) [RHEA:13801]
  Cofactors: siroheme, [4Fe-4S] cluster
  Function: Component of the sulfite reductase complex that catalyzes the 6-electron reduction of sulfite to sulfide. This is one of several activities required for the biosynthesis of L-cysteine from sulfate.
  Evidence for the pathway: by sequence model
